# Crp regulon

Organism: Synechocystis sp. PCC 6803
Source: RegPrecise 3
Regulator type: Transcription factor
Regulation mode: repressor (activator)
Size: 14 genes in 12 operons
Method: comparative genomics reconstruction; positions are relative to the first gene's start codon

Regulated operons:
Operon crp-sll1372
  Site: AGTGAAAAAACTCACT at -159 (score 4)
  crp (sll1371): cAMP responsive transcription regulator, Fnr-Crp family
  sll1372: Predicted membrane protein
Operon crp
  Site: TGTGACAATAAACACC at -106 (score 4.5)
  crp (sll1924): cAMP responsive transcription regulator, Fnr-Crp family
Operon SYNPCC7002_A0687
  Site: TTTGATCAAAGTCCTA at -56 (score 4.1)
  SYNPCC7002_A0687 (slr0013): Conserved hypothetical protein
Operon sll1708
  Site: CGTGATAGTAATCACC at -77 (score 4.4)
  sll1708: Two component transcriptional regulator, LuxR family
Operon slr1667-slr1668
  Site: TGTGATCTGGGTCACA at -259 (score 4.9)
  slr1667: Hypothetical protein
  slr1668: Hypothetical protein
Operon SYNPCC7002_A1600
  Site: TGTGATCCAGATCACA at -203 (score 4.9)
  SYNPCC7002_A1600 (slr0442): Conserved hypothetical protein
Operon SYNPCC7002_A1600
  Site: TGTGATCTAGATCACA at -162 (score 5.3)
  SYNPCC7002_A1600 (sll1268): Conserved hypothetical protein
Operon murF
  Site: GGTGATCTAGATCACA at -101 (score 5)
  murF (slr1351): UDP-N-acetylmuramoyl-tripeptide--D-alanyl-D-alanine ligase (EC 6.3.2.10)
Operon chlA-II
  Site: TGTGAGAATAATCACA at -403 (score 4.8)
  chlA-II (sll1874): Magnesium-protoporphyrin IX monomethyl ester cyclase 2 (EC 1.14.13.81)
Operon serS
  Site: ATTGATAGAAGGCACT at -211 (score 3.6)
  serS (slr1703): Seryl-tRNA synthetase (EC 6.1.1.11)
Operon slr1503
  Site: TATGACAATTAGCACC at -1 (score 3.8)
  slr1503: Predicted aldo/keto reductase
Operon SYNPCC7002_A2113
  Site: AATGATAAACATCACT at -188 (score 3.8)
  SYNPCC7002_A2113 (sll1608): Transglutaminase-like protein

Effector: Cyclic 3',5'-AMP
Regulator family: CRP
Regulator locus tag: sll1371, sll1924
Regulog: Crp - Cyanobacteria
